Biochanin A (cpd00606) in ModelSEED biochemistry

formula C16H11O5, charge -1, mass 284.0; SMILES COc1ccc(-c2coc3cc([O-])cc(O)c3c2=O)cc1; InChIKey WUADCCWRTIWANL-UHFFFAOYSA-M

Synonyms: 5-hydroxy-3-(4-methoxyphenyl)-4-oxo-4H-chromen-7-olate; biochanin A anion; biochanin-A

KEGG C00814; MetaCyc BIOCHANIN-A; ChEBI 58194

Formed in:
- S-Adenosyl-L-methionine + Genistein <=> S-Adenosyl-homocysteine + H+ + Biochanin A (rxn02098, EC 2.1.1.212, 2.1.1.46)
- NADP + Dihydrobiochanin A <=> NADPH + 2 H+ + Biochanin A (rxn02119, EC 1.3.1.46)
- H2O + Biochanin A-beta-D-glucoside <=> H+ + beta-D-Glucose + Biochanin A (rxn23975)
- 2,5,7-trihydroxy-4'-methoxyisoflavanone => H2O + H+ + Biochanin A (rxn24105)
- H2O + Biochanin A-beta-D-glucoside <=> D-Glucose + H+ + Biochanin A (rxn47715)
Consumed in:
- NADPH + O2 + H+ + Biochanin A => H2O + NADP + Dehydroferreirin (rxn04416, EC 1.14.13.89)
- UDP-glucose + Biochanin A <=> UDP + Biochanin A-beta-D-glucoside (rxn04610, EC 2.4.1.170)
- NADPH + O2 + H+ + Biochanin A => H2O + NADP + Pratensein (rxn07590, EC 1.14.13.52)
- Biochanin A + UDP-GLUCOSE <=> UDP + Biochanin A-beta-D-glucoside (rxn23972, EC 2.4.1.170)
- O2 + Biochanin A + Reduced flavin <=> H2O + H+ + Pratensein + Flavin (rxn41385, EC 1.14.14.88)